Piperacillin Drug Metabolism Action Pathway (SMP0142778, PW144446)

Organism: Homo sapiens
Category: Metabolite Pathway / Drug Action

Compounds and other labels in the diagram:
Piperacillin